Possible Homo sapiens genes, matched automatically to the figure's text: ADCY4, ADCY7, ADCY9, ADCY8, SIRT1, PPARGC1A, ADCY6, PRKAB2, PRKAG1, PRKAA2, ADCY5, PRKAB1, ADCY1, ADCY3, PRKAA1, PRKAG3, PRKAG2, ADCY2, ADCY10

Caption: AMPK-dependent transcriptional pathway for PGC-1a activation.
Paper: Lipoic acid: energy metabolism and redox regulation of transcription and cell signaling. Lester Packer, et al. J Clin Biochem Nutr. 2011 Jan;48(1):26-32. PMC3022059, F6
Pathway figure: AMPK-dependent transcriptional pathway for PGC-1a activation
